3beta-hydroxy-5-cholestenoate,NADPH:oxygen oxidoreductase (7alpha-hydroxylating)
KEGG reaction R08727

## Equation
3beta-Hydroxy-5-cholestenoate + Oxygen + NADPH + H+ <=> 3beta,7alpha-Dihydroxy-5-cholestenoate + NADP+ + H2O

## Compounds
* H2O (C00001, H2O)
* NADPH (C00005, C21H30N7O17P3)
* NADP+ (C00006, C21H29N7O17P3)
* Oxygen (C00007, O2)
* H+ (C00080, H)
* 3beta-Hydroxy-5-cholestenoate (C17333, C27H44O3)
* 3beta,7alpha-Dihydroxy-5-cholestenoate (C17335, C27H44O4)

## Substrate-product pairs
* NADPH / NADP+ (RC00001)
* 3beta-Hydroxy-5-cholestenoate / 3beta,7alpha-Dihydroxy-5-cholestenoate (RC00524)

## Pathways
* Primary bile acid biosynthesis (map00120)

## Enzymes
* 25/26-hydroxycholesterol 7alpha-hydroxylase (EC 1.14.14.29)

## Orthologs
* 25/26-hydroxycholesterol 7alpha-hydroxylase (CYP7B, K07430): human CYP7B1
